MetaCyc pathway class: Hemiterpene Biosynthesis

ModelSEED biochemistry holds 31 reactions in this class.

Broader classes: Terpenoid Biosynthesis; Secondary Metabolite Biosynthesis

Narrower classes: Isopentenyl Diphosphate Biosynthesis; Methylerythritol Phosphate Pathways; Mevalonate Pathways

Pathways whose reactions all fall in this class (8):
- isoprene biosynthesis I (16 reactions)
- isoprene biosynthesis II (engineered) (9 reactions)
- methylbutenol biosynthesis (1 reactions)
- methylerythritol phosphate pathway I (15 reactions)
- methylerythritol phosphate pathway II (15 reactions)
- mevalonate pathway I (8 reactions)
- mevalonate pathway II (archaea) (9 reactions)
- mevalonate pathway III (archaea) (9 reactions)